Kinetic measurements of one enzymatic reaction
Oryctolagus cuniculus: pyruvate kinase (EC 2.7.1.40), PKM (P11974). Source: Biosynthesis reaction mechanism and kinetics of deoxynucleoside triphosphates, dATP and dGTP (PMID 15643625).
  - reverse direction; tissue muscle; cofactor Mg2+; rate law Random Bi Bi; pH 8, 30 °C; Km(Phosphoenolpyruvate) 0.00394 M, Ki(dATP) 0.00181 M, Km(dADP) 0.00467 M, Km(dADP) 3.86e-05 M, Vmax 7.55e-10 mol s^-1 g^-1, Ki(Pyruvate) 0.00251 M, concentration(Phosphoenolpyruvate) 0.00013 to 0.0065 M, concentration(dADP) 0.0002 to 0.01 M, Ki(Pyruvate) 0.00369 M, Km(Phosphoenolpyruvate) 4.58e-05 M, Ki(Pyruvate) 0.00198 M, concentration(Mg2+) 0.01 M

Reaction: Pyruvate + dATP <-> Phosphoenolpyruvate + dADP (SABIO-RK)